Okadaic Acid
Danio rerio, Comparative Toxicogenomics Database, MeSH D019319

Okadaic Acid results in decreased expression of mRNA:
- cat, gpx1a, sod1, sod2 (PMID 35577138)

Okadaic Acid results in increased expression of mRNA:
- cxcl8a, il1b, il6, tnfa (PMID 35577138)

Okadaic Acid results in decreased activity of protein:
- cat (PMID 35577138)

Effects on cell and tissue processes:
- Okadaic Acid results in increased detection of oxidative stress, in Embryo, Nonmammalian (PMID 35577138)
- [Okadaic Acid results in increased detection of oxidative stress] which results in decreased abundance of Glutathione, in Embryo, Nonmammalian (PMID 35577138)
- [Okadaic Acid results in increased detection of oxidative stress] which results in decreased activity of CAT protein, in Embryo, Nonmammalian (PMID 35577138)
- [Okadaic Acid results in increased detection of oxidative stress] which results in increased abundance of Malondialdehyde, in Embryo, Nonmammalian (PMID 35577138)
- [Okadaic Acid results in increased detection of oxidative stress] which results in increased abundance of Reactive Oxygen Species, in Embryo, Nonmammalian (PMID 35577138)
- Okadaic Acid results in decreased embryo development ending in birth or egg hatching, in Embryo, Nonmammalian (PMID 35577138)
- Okadaic Acid affects glutathione metabolic process, in Embryo, Nonmammalian (PMID 35577138)
- [Okadaic Acid affects glutathione metabolic process] which results in decreased abundance of Glutathione, in Embryo, Nonmammalian (PMID 35577138)
- Okadaic Acid results in decreased hatching, in Embryo, Nonmammalian (PMID 35577138)
- Okadaic Acid results in decreased heart contraction, in Embryo, Nonmammalian, Heart (PMID 35577138)
- Okadaic Acid affects lipid catabolic process, in Embryo, Nonmammalian (PMID 35577138)
- [Okadaic Acid affects lipid catabolic process] which results in increased abundance of Malondialdehyde, in Embryo, Nonmammalian (PMID 35577138)
- Okadaic Acid affects reactive oxygen species metabolic process, in Embryo, Nonmammalian (PMID 35577138)
- [Okadaic Acid affects reactive oxygen species metabolic process] which results in increased abundance of Reactive Oxygen Species, in Embryo, Nonmammalian (PMID 35577138)
- Okadaic Acid results in decreased retinal cone cell development, in Embryo, Nonmammalian, Eye (PMID 35577138)
- Okadaic Acid results in decreased retinal rod cell development, in Embryo, Nonmammalian, Eye (PMID 35577138)
